Reaction: 2-Methyl-2-deoxypentose 5-phosphate = L-glyceraldehyde 3-phosphate + propanal
Not balanced or not checked.
Compounds:
- 2-Methyl-2-deoxypentose 5-phosphate (MNXM163657; sabiorkM:27335)
- L-glyceraldehyde 3-phosphate (MNXM18911; chebi:48932), C3H7O6P, charge 0, SMILES O=C[C@@H](O)COP(=O)(O)O
- propanal (MNXM821; chebi:17153), C3H6O, charge 0, SMILES CCC=O

The same reaction in each source database:
- SABIO-RK: Propanal + L-Glyceraldehyde 3-phosphate = 2-Methyl-2-deoxypentose 5-phosphate

Names: deoxyribose-phosphate aldolase
EC numbers: 4.1.2.4 (deoxyribose-phosphate aldolase)
Source identifiers: SABIO-RK 12072
MetaNetX MNXR131057
